EC 2.7.8.21: membrane-oligosaccharide glycerophosphotransferase (BRENDA)

Protein:
- Escherichia coli [Wang 1999]
- K-12; Escherichia coli [Goldberg 1981]

Natural substrates and products:
- membrane-derived oligosaccharides -> ?; Escherichia coli [Goldberg 1981]

Substrates and products:
- no activity detected with phosphatidylglycerol as donor, or suspensions of phospholipid mixed with Triton X-100 or in mixed vesicles with phosphatidylcholine; Escherichia coli [Goldberg 1981]
- D-gentiobiose -> ?; Escherichia coli [Goldberg 1981]
- membrane-derived oligosaccharides -> ? (transfer of a glycerophospho group from one membrane-derived oligosaccharide to another. beta-Linked glucose residues in simple glucosides, such as gentiobiose, can act as acceptors; product: in presence of low concentrations of acceptor, free cyclic 1,2-phosphoglycerol is formed); Escherichia coli [Goldberg 1981]

Metals and ions:
- absolute requirement for a divalent cation; Escherichia coli [Goldberg 1981]
- Ca2+ (less effective than Mn2+); Escherichia coli [Goldberg 1981]
- Co2+ (less effective than Mn2+); Escherichia coli [Goldberg 1981]
- Mg2+ (less effective than Mn2+); Escherichia coli [Goldberg 1981]
- Mn2+ (absolute requirement for a divalent cation, Mn2+ most active); Escherichia coli [Goldberg 1981]

Inhibitors (-):
- cellobiose (5 mM, competitive to membrane-derived oligosaccharides, 77% of the activity without addition); Escherichia coli [Goldberg 1981]
- D-glucose (5 mM, competitive to membrane-derived oligosaccharides, 78% of the activity without addition); Escherichia coli [Goldberg 1981]
- D-maltose (5 mM, competitive to membrane-derived oligosaccharides, 82% of the activity without addition); Escherichia coli [Goldberg 1981]
- EDTA; Escherichia coli [Goldberg 1981]
- gentiobiose (5 mM, competitive to membrane-derived oligosaccharides, 15% of the activity without addition); Escherichia coli [Goldberg 1981]
- sophorose (5 mM, competitive to membrane-derived oligosaccharides, 56% of the activity without addition); Escherichia coli [Goldberg 1981]

KM:
- 1 mM for gentiobiose (pH 7.8, 37°C); Escherichia coli [Goldberg 1981]

Localisation:
- periplasmic space; Escherichia coli [Wang 1999, Goldberg 1981]

Molecular weight:
- 56000 Da (gel filtration); Escherichia coli [Goldberg 1981]

pH optimum:
- 7.8; Escherichia coli [Goldberg 1981]

pH range:
- 6.5-7.8 (active); Escherichia coli [Goldberg 1981]

Temperature optimum:
- 37 °C (assay at); Escherichia coli [Goldberg 1981]

Purification:
- partial; Escherichia coli [Goldberg 1981]

References:
[Wang 1999] Wang, P.; Ingram-Smith, C.; Hadley, J.A.; Miller, K.J. Cloning, sequencing, and characterization of the cgmB gene of Sinorhizobium meliloti involved in cyclic beta-glucan biosynthesis (1999), J. Bacteriol., 181, 4576-4583.
[Goldberg 1981] Goldberg, D.E.; Rumley, M.K.; Kennedy, E.P. Biosynthesis of membrane-derived oligosaccharides: a periplasmic phosphoglyceroltransferase (1981), Proc. Natl. Acad. Sci. USA, 78, 5513-5517.